Miscellaneous

ModelSEED model template for Gram-negative bacteria, version 7. Each reaction is followed by the functional roles that bring it into a model.

L-Glutamate [extracellular] + H+ [extracellular] <=> L-Glutamate [cytosol] + H+ [cytosol] (rxn05297; conditional)
  requires: Proton/glutamate symport protein OR Glutamate-aspartate carrier protein OR Proton/aspartate symporter OR Proton/glutamate symporter